1-deoxy-D-xylulose 5-phosphate biosynthesis in Escherichia coli O17:K52:H18 (strain UMN026 / ExPEC)

Class: Metabolic intermediate biosynthesis

Sub-pathway: 1-deoxy-D-xylulose 5-phosphate from D-glyceraldehyde 3-phosphate and pyruvate
Step 1 of 1: 1-deoxy-D-xylulose-5-phosphate synthase, gene dxs (ECUMN_0459), UniProt B7N8X3, EC 2.2.1.7
  D-glyceraldehyde 3-phosphate + pyruvate + H(+) = 1-deoxy-D-xylulose 5-phosphate + CO2 [RHEA:12605]
  Cofactors: Mg(2+), thiamine diphosphate
  Evidence for the pathway: by sequence model
